MetaCyc pathway: salidroside biosynthesis

5 reactions in ModelSEED biochemistry, ordered through shared intermediates.

1. rxn00529 | L-tyrosine carboxy-lyase (tyramine-forming) | H+ + L-Tyrosine => CO2 + Tyramine | EC 4.1.1.25, 4.1.1.28
2. rxn24117 | RXN-5821.c | Tyramine => 4-Hydroxyphenylacetaldehyde
3. rxn02996 | 4-Hydroxyphenylethanol:NAD+ oxidoreductase | NAD + Tyrosol <=> NADH + H+ + 4-Hydroxyphenylacetaldehyde | EC 1.1.1.1, 1.1.1.90; dG'0 6.9 +/- 0.3 kcal/mol (eQuilibrator)
4. rxn11646 | UDP-glucose:4-hydroxyphenylethanol 1-O-beta-D-glucosyltransferase | UDP-glucose + Tyrosol <=> UDP + H+ + Salidroside | EC 2.4.1.-; dG'0 -3.0 +/- 0.6 kcal/mol (eQuilibrator)
5. rxn22830 | RXN-12370.c | Tyrosol + UDP-GLUCOSE <=> UDP + H+ + Salidroside | dG'0 -3.6 +/- 0.5 kcal/mol (eQuilibrator)

Classes: Secondary Metabolite Biosynthesis